A compound

[Properties]
- Formula: Ca3(AsO4)2
- Exact mass: 397.6903
- Mol weight: 398.07

[Classification]
- Pesticides > Pesticides > Insecticides > Arsenical insecticides

This compound is Calcium arsenate.
KEGG compound C18647

[Cross-references]
- CAS: 7778-44-1
- PubChem: 124489321
